MNXR176025: RXN-11408.c

Reaction: melanochrome (MNXM11170) = indole-5,6-quinone (MNXM5183) + indole-5,6-quinone-2-carboxylate (MNXM6292)
Not balanced or not checked.
Compounds:
- melanochrome (MNXM11170; metacycM:CPD-12378)
- indole-5,6-quinone (MNXM5183; chebi:27406), C8H5NO2, charge 0, SMILES O=C1C=C2C=CNC2=CC1=O
- indole-5,6-quinone-2-carboxylate (MNXM6292; chebi:177869), C9H4NO4, charge -1, SMILES O=C([O-])C1=CC2=CC(=O)C(=O)C=C2N1

The same reaction in each source database:
- ModelSEED rxn21789 (RXN-11408.c): Indole-5,6-quinone + 5,6-Indolequinone-2-carboxylic acid = CPD-12378
